iCHOv1_DG44: Transport, extracellular (part 5 of 5)
Organism: Cricetulus griseus
773 reactions and 134 genes.
The model file names no subsystems; reactions are grouped by the subsystem or pathway that their identifiers have in BiGG, VMH, KEGG or MetaCyc, so a group may be only a fragment of its pathway.

574. Gq1b hs transport (GQ1Bte_cho)
   GQ1b [cytosol] ⇌ GQ1b [extracellular space]

575. Fatty acid transport via diffusion (LNELDCt)
   Linoelaidic acid (all trans C18:2) [extracellular space] ⇌ Linoelaidic acid (all trans C18:2) [cytosol]

576. Lysophosphatidylcholine transport (LPCHOLt_cho)
   Lysophosphatidylcholine [extracellular space] ⇌ Lysophosphatidylcholine [cytosol]

577. Gt1a hs transport (GT1Ate_cho)
   GT1a [cytosol] ⇌ GT1a [extracellular space]

578. Hydrogen peroxide transport via diffusion (H2O2t)
   Hydrogen peroxide [extracellular space] ⇌ Hydrogen peroxide [cytosol]

579. Monoacylglycerol 2 transport (MAGt_cho)
   Monoacylglycerol 2 [extracellular space] ⇌ Monoacylglycerol 2 [cytosol]

580. Malate exchange, diffusion (MALt)
   L-Malate [extracellular space] ⇌ L-Malate [cytosol]

581. Xenobiotic transport (HCOUMARINte)
   Umbelliferone; 7-Hydroxy-2H-1-Benzopyran-2-one [extracellular space] ⇌ Umbelliferone; 7-Hydroxy-2H-1-Benzopyran-2-one [cytosol]

582. Hydroxylated estrogen derivative transport (HESTRATRIOLte)
   4,17 dihydroxy estradiol [cytosol] ⇌ 4,17 dihydroxy estradiol [extracellular space]

583. Fatty acid transport via diffusion (HEXCt)
   Hexacosanoate n C260 [extracellular space] ⇌ Hexacosanoate n C260 [cytosol]

584. Methanol diffusion (MEOHt2)
   Methanol [extracellular space] ⇌ Methanol [cytosol]

585. Metanephrine secretion via secretory vesicle (ATP driven) (MEPIVESSte_cho)
   ATP [cytosol] + H2O [cytosol] + Metanephrine [cytosol] → ADP [cytosol] + H+ [cytosol] + Metanephrine [extracellular space] + Phosphate [cytosol]

586. 3-mercaptolactate-cysteine disulfide transport, extracellular (MERCPLACCYSt)
   3-mercaptolactate-cysteine disulfide [cytosol] → 3-mercaptolactate-cysteine disulfide [extracellular space]

587. Methylglyoxal transport (cytosol to extracellular) (MTHGXLt)
   Methylglyoxal [cytosol] → Methylglyoxal [extracellular space]

588. N2m2nmasn transport, Golgi to extracellular (N2M2NMASNt)
   N-Acetyl-beta-D-glucosaminyl-1,2-alpha-D-mannosyl-1,3-(N-acetyl-beta-D-glucosaminyl-1,2-alpha-D-mannosyl-1,6)-(N-acetyl-beta-D-glucosaminyl-1,4)-beta-D-mannosyl-1,4-N-acetyl-beta-D-glucosaminyl-R [golgi apparatus] → N-Acetyl-beta-D-glucosaminyl-1,2-alpha-D-mannosyl-1,3-(N-acetyl-beta-D-glucosaminyl-1,2-alpha-D-mannosyl-1,6)-(N-acetyl-beta-D-glucosaminyl-1,4)-beta-D-mannosyl-1,4-N-acetyl-beta-D-glucosaminyl-R [extracellular space]

589. PHEACGLN extracellular transport via diffusion (PHEACGLNt)
   Alpha-N-Phenylacetyl-L-glutamine [cytosol] ⇌ Alpha-N-Phenylacetyl-L-glutamine [extracellular space]

590. Nicotinic acid transport (NACt)
   Nicotinate [extracellular space] ⇌ Nicotinate [cytosol]

591. Transport of Nicotinate (NACHORCTL3le)
   H+ [extracellular space] + Nicotinate [extracellular space] → H+ [cytosol] + Nicotinate [cytosol]

592. Nicotinamide acid uptake (NCAMUP)
   Nicotinamide [extracellular space] ⇌ Nicotinamide [cytosol]

593. (R)-Pantetheine Amidohydrolase (PNTEHe), EC 3.5.1.92
   H2O + Pantetheine → Cysteamine + (R)-Pantothenate  (extracellular space)

594. Cysteamine:Oxygen Oxidoreductase, Extracellular (CYSAMOe), EC 1.13.11.19
   Cysteamine + O2 → H+ + Hypotaurine; 2-Aminoethanesulfinic acid  (extracellular space)

595. Pantothenate sodium symporter  II (PNTOt1)
   2 Sodium [extracellular space] + (R)-Pantothenate [extracellular space] → 2 Sodium [cytosol] + (R)-Pantothenate [cytosol]
   Genes: Slc5a6

596. Pantothenate sodium symporter (PNTOt4)
   Sodium [extracellular space] + (R)-Pantothenate [extracellular space] ⇌ Sodium [cytosol] + (R)-Pantothenate [cytosol]

597. Pantothenate sodium symporter  II (PNTOt5)
   ATP [cytosol] + H2O [cytosol] + 2 Sodium [extracellular space] + (R)-Pantothenate [extracellular space] → ADP [cytosol] + H+ [cytosol] + 2 Sodium [cytosol] + Phosphate [cytosol] + (R)-Pantothenate [cytosol]
   Genes: Slc5a6

598. Propionate transport, diffusion (PPAtr)
   Propionate (n-C3:0) [extracellular space] → Propionate (n-C3:0) [cytosol]

599. NO transport (diffusion) (NOt)
   Nitric oxide [extracellular space] ⇌ Nitric oxide [cytosol]

600. Xenobiotic transport (NPTHLte)
   Naphthalene [extracellular space] ⇌ Naphthalene [cytosol]

601. Norepinephrine sulfate transport (diffusion) (NRPPHRSFt)
   Sulfate derivative of norepinephrine [cytosol] → Sulfate derivative of norepinephrine [extracellular space]

602. Fatty acid transport via diffusion (NRVNCt)
   Nervonic acid [extracellular space] ⇌ Nervonic acid [cytosol]

603. Superoxide anion transport via diffusion (extracellular) (O2St)
   Superoxide anion [cytosol] ⇌ Superoxide anion [extracellular space]

604. Progesterone transport (PRGSTRNt)
   Prgstrn c [extracellular space] ⇌ Prgstrn c [cytosol]

605. Transport of Prolylglycine by the apical PEPT1 amino acid transporters across the brush border cells of the enterocytes of the intestine and renal cells (PROGLYPEPT1tc)
   H+ [extracellular space] + L-Prolinylglycine [extracellular space] → H+ [cytosol] + L-Prolinylglycine [cytosol]

606. O2 transport  diffusion (O2t)
   O2 [extracellular space] ⇌ O2 [cytosol]

607. Oagd3 hs transport (OAGD3te_cho)
   9-O-Acetylated GD3 [cytosol] ⇌ 9-O-Acetylated GD3 [extracellular space]

608. Oagt3 hs transport (OAGT3te_cho)
   9-O-Acetylated GT3 [cytosol] ⇌ 9-O-Acetylated GT3 [extracellular space]

609. Putrescine excretion  cytosol to extracellular (PTRCtex2)
   Putrescine [cytosol] ⇌ Putrescine [extracellular space]

610. Fatty acid transport via diffusion (PTDCAt)
   Pentadecanoate C150 [extracellular space] ⇌ Pentadecanoate C150 [cytosol]

611. Phosphopantetheine Adenylyltransferase, Extracellular (PTPATe), EC 2.7.7.3
   ATP + H+ + Pantetheine 4'-phosphate → Dephospho-CoA + Diphosphate  (extracellular space)

612. Pyridoxamine transport via diffusion (PYDAMtr)
   Pyridoxamine [extracellular space] ⇌ Pyridoxamine [cytosol]

613. Pyridoxine transport via diffusion (PYDXNtr)
   Pyridoxine [extracellular space] ⇌ Pyridoxine [cytosol]

614. Pyridoxal transport via diffusion (PYDXtr)
   Pyridoxal [extracellular space] ⇌ Pyridoxal [cytosol]

615. Transport of ubiquinol into lymph (Q10H2e)
   Ubiquinol-10 [cytosol] ⇌ Ubiquinol-10 [extracellular space]

616. Uptake of octadecanoate (n-C18:0) by the enterocytes (OCDCAFATPc), EC 6.2.1.3
   ATP [cytosol] + CoA [cytosol] + Octadecanoate (n-C18:0) [extracellular space] → AMP [cytosol] + Diphosphate [cytosol] + Stearoyl-CoA (n-C18:0CoA) [cytosol]

617. Octadecanoate  n C180  transport in via uniport (OCDCAt)
   Octadecanoate (n-C18:0) [extracellular space] ⇌ Octadecanoate (n-C18:0) [cytosol]

618. Octanoate transport via diffusion (OCTAt)
   Octanoate (n-C8:0) [extracellular space] ⇌ Octanoate (n-C8:0) [cytosol]

619. Xenobiotic transport (OMEPRAZOLEte)
   Omeprazole c [extracellular space] ⇌ Omeprazole c [cytosol]

620. Xenobiotic transport (ONPTHLte)
   Naphthalene epoxide [extracellular space] ⇌ Naphthalene epoxide [cytosol]

621. 1-alkyl 2-acteylglycerol 3-phosphocholine transport (PAFt_cho)
   1-alkyl 2-acteylglycerol 3-phosphocholine [extracellular space] ⇌ 1-alkyl 2-acteylglycerol 3-phosphocholine [cytosol]

622. Iron  II  transport (FE2t)
   Fe2+ [extracellular space] → Fe2+ [cytosol]

623. Xenobiotic transport (PERILLYLte)
   Perillyl alcohol [extracellular space] ⇌ Perillyl alcohol [cytosol]

624. Phosphatidylglycerol transport (PGLYCt_cho)
   Phosphatidylglycerol(1-) [extracellular space] ⇌ Phosphatidylglycerol(1-) [cytosol]

625. Blood group intracellular transport (FUC13GALACGLCGAL14ACGLCGALGLUSIDEte_cho)
   III3Fuc-nLc6Cer [extracellular space] ⇌ III3Fuc-nLc6Cer [cytosol]

626. Blood group intracellular transport (FUC14GALACGLCGALGLUSIDEte_cho)
   Lea glycolipid [extracellular space] ⇌ Lea glycolipid [cytosol]

627. Blood group intracellular transport (FUCACGALFUCGALACGLCGALGLUSIDEte_cho)
   (Gal)2 (GalNAc)1 (Glc)1 (GlcNAc)1 (LFuc)2 (Cer)1 [extracellular space] ⇌ (Gal)2 (GalNAc)1 (Glc)1 (GlcNAc)1 (LFuc)2 (Cer)1 [cytosol]

628. ATP-binding Cassette (ABC) TCDB:3.A.1.208.9 (r0813)
   ATP [endoplasmic reticulum] + Bilirubin beta-diglucuronide [endoplasmic reticulum] + H2O [endoplasmic reticulum] → ADP [endoplasmic reticulum] + Bilirubin beta-diglucuronide [extracellular space] + H+ [endoplasmic reticulum] + Phosphate [endoplasmic reticulum]

629. Amino Acid-Polyamine-Organocation (APC) TCDB:2.A.3.3.2 (r0817)
   L-Citrulline [cytosol] ⇌ L-Citrulline [extracellular space]

630. Blood group intracellular transport (FUCACNGAL14ACGLCGALGLUSIDEte_cho)
   IV3-a-NeuAc,III3-a-Fuc-nLc4Cer [extracellular space] ⇌ IV3-a-NeuAc,III3-a-Fuc-nLc4Cer [cytosol]

631. Blood group intracellular transport (FUCACNGALACGLCGALGLUSIDEte_cho)
   IV3-a-Neu5Ac,III4-a-Fuc-Lc4Cer [extracellular space] ⇌ IV3-a-Neu5Ac,III4-a-Fuc-Lc4Cer [cytosol]

632. Facilitated diffusion (r0870)
   FAD [extracellular space] ⇌ FAD [cytosol]

633. Diffusion (r0871)
   Pyridoxal 5'-phosphate [extracellular space] ⇌ Pyridoxal 5'-phosphate [cytosol]

634. TCDB:2.A.29.2.4 TCDB:2.A.29.16.1 (r0879)
   2-Oxoglutarate [extracellular space] + Sodium [extracellular space] → 2-Oxoglutarate [cytosol] + Sodium [cytosol]

635. Active transport (r0881)
   Acetate [extracellular space] + Sodium [extracellular space] → Acetate [cytosol] + Sodium [cytosol]

636. Facilitated diffusion (r0892)
   UTP [cytosol] ⇌ UTP [extracellular space]

637. Blood group intracellular transport (FUCFUC12GAL14ACGLCGALGLUSIDEte_cho)
   Ley glycolipid [extracellular space] ⇌ Ley glycolipid [cytosol]

638. ATP-binding Cassette (ABC) TCDB:3.A.1.204.5 (r0924)
   ATP [endoplasmic reticulum] + Chsterol c [endoplasmic reticulum] + H2O [endoplasmic reticulum] → ADP [endoplasmic reticulum] + Chsterol c [extracellular space] + H+ [endoplasmic reticulum] + Phosphate [endoplasmic reticulum]

639. Blood group intracellular transport (FUCFUC132GALACGLCGAL14ACGLCGALGLUSIDEte_cho)
   V3Fuc,III3Fuc-nLc6Cer [extracellular space] ⇌ V3Fuc,III3Fuc-nLc6Cer [cytosol]

640. Free diffusion (r0940)
   Hydrosulfide [cytosol] ⇌ Hydrosulfide [extracellular space]

641. Blood group intracellular transport (FUCFUCFUCGALACGLC13GALACGLCGAL14ACGLCGALGLUSIDEte_cho)
   (Gal)4 (Glc)1 (GlcNAc)3 (LFuc)3 (Cer)1 [extracellular space] ⇌ (Gal)4 (Glc)1 (GlcNAc)3 (LFuc)3 (Cer)1 [cytosol]

642. Resistance-Nodulation-Cell Division (RND) TCDB:2.A.65.1.1 (r0961)
   Bilirubin cytosol [extracellular space] + Sodium [extracellular space] → Bilirubin cytosol [cytosol] + Sodium [cytosol]

643. Vesicular transport (r1017)
   ATP [peroxisome/glyoxysome] + H2O [peroxisome/glyoxysome] + Taurocholic acid [peroxisome/glyoxysome] → ADP [peroxisome/glyoxysome] + H+ [peroxisome/glyoxysome] + Phosphate [peroxisome/glyoxysome] + Taurocholic acid [extracellular space]

644. Blood group intracellular transport (FUCFUCFUCGALACGLCGAL14ACGLCGALGLUSIDEte_cho)
   (Gal)3 (Glc)1 (GlcNAc)2 (LFuc)3 (Cer)1 [extracellular space] ⇌ (Gal)3 (Glc)1 (GlcNAc)2 (LFuc)3 (Cer)1 [cytosol]

645. Vesicular transport (r1029)
   ATP [peroxisome/glyoxysome] + H2O [peroxisome/glyoxysome] + Taurochenodeoxycholate [peroxisome/glyoxysome] → ADP [peroxisome/glyoxysome] + H+ [peroxisome/glyoxysome] + Phosphate [peroxisome/glyoxysome] + Taurochenodeoxycholate [extracellular space]

646. Glycoside-Pentoside-Hexuronide (GPH):Cation Symporter TCDB:2.A.28.1.1 (r1497)
   2 Sodium [extracellular space] + Taurochenodeoxycholate [extracellular space] → 2 Sodium [cytosol] + Taurochenodeoxycholate [cytosol]

647. ATP-binding Cassette (ABC) TCDB:3.A.1.201.2 (r1028)
   ATP [cytosol] + H2O [cytosol] + Taurochenodeoxycholate [cytosol] → ADP [cytosol] + H+ [cytosol] + Phosphate [cytosol] + Taurochenodeoxycholate [extracellular space]

648. Bile acid intracellular transport (TDCHOLAte)
   Taurochenodeoxycholate [extracellular space] ⇌ Taurochenodeoxycholate [cytosol]

649. Transport reaction (r1030)
   Xanthurenic acid [cytosol] ⇌ Xanthurenic acid [extracellular space]

650. Concentrative Nucleoside Transporter (CNT) TCDB:2.A.41.2.3 (r1043)
   Deoxyadenosine [extracellular space] + Sodium [extracellular space] → Deoxyadenosine [cytosol] + Sodium [cytosol]

651. Blood group intracellular transport (FUCFUCGALACGLCGALGLUSIDEte_cho)
   Leb glycolipid [extracellular space] ⇌ Leb glycolipid [cytosol]

652. Concentrative Nucleoside Transporter (CNT) TCDB:2.A.41.2.3 (r1044)
   Deoxycytidine [extracellular space] + Sodium [extracellular space] → Deoxycytidine [cytosol] + Sodium [cytosol]

653. Concentrative Nucleoside Transporter (CNT) TCDB:2.A.41.2.4 (r1045)
   Deoxyguanosine [extracellular space] + Sodium [extracellular space] → Deoxyguanosine [cytosol] + Sodium [cytosol]

654. Citrate reversible transport via symport (CITt2r)
   Citrate [extracellular space] + H+ [extracellular space] ⇌ Citrate [cytosol] + H+ [cytosol]

655. Glutathione transport (GTHRDt2)
   Reduced glutathione [cytosol] → Reduced glutathione [extracellular space]

656. ATP Exporter (ATP-E) TCDB:9.A.6.1.1 (r1116)
   ATP [cytosol] ⇌ ATP [extracellular space]

657. Blood group intracellular transport (FUCGAL14ACGLCGALGLUSIDEte_cho)
   Lacto-N-fucopentaosyl III ceramide [extracellular space] ⇌ Lacto-N-fucopentaosyl III ceramide [cytosol]

658. Glycoside-Pentoside-Hexuronide (GPH):Cation Symporter TCDB:2.A.28.1.1 (r1499)
   Taurolithocholate [extracellular space] + 2 Sodium [extracellular space] → Taurolithocholate [cytosol] + 2 Sodium [cytosol]

659. Glycoside-Pentoside-Hexuronide (GPH):Cation Symporter TCDB:2.A.28.1.1 (r1500)
   Glycolithocholate [extracellular space] + 2 Sodium [extracellular space] → Glycolithocholate [cytosol] + 2 Sodium [cytosol]

660. Blood group intracellular transport (FUCGALFUCGALACGLCGALGLUSIDEte_cho)
   (Gal)3 (Glc)1 (GlcNAc)1 (LFuc)2 (Cer)1 [extracellular space] ⇌ (Gal)3 (Glc)1 (GlcNAc)1 (LFuc)2 (Cer)1 [cytosol]

661. Glycoside-Pentoside-Hexuronide (GPH):Cation Symporter TCDB:2.A.28.1.1 (r1501)
   Tauroursodeoxycholate [extracellular space] + 2 Sodium [extracellular space] → Tauroursodeoxycholate [cytosol] + 2 Sodium [cytosol]

662. Glycoside-Pentoside-Hexuronide (GPH):Cation Symporter TCDB:2.A.28.1.1 (r1502)
   Glycoursodeoxycholate [extracellular space] + 2 Sodium [extracellular space] → Glycoursodeoxycholate [cytosol] + 2 Sodium [cytosol]

663. Glycoside-Pentoside-Hexuronide (GPH):Cation Symporter TCDB:2.A.28.1.1 (r1503)
   Sulfochenodeoxycholate [extracellular space] + 2 Sodium [extracellular space] → Sulfochenodeoxycholate [cytosol] + 2 Sodium [cytosol]

664. Utilized transport (r1512)
   Bilirubin cytosol [extracellular space] → Bilirubin cytosol [cytosol]

665. ATP-binding Cassette (ABC) TCDB:3.A.1.211.1 (r1515)
   ATP [cytosol] + H2O [cytosol] + Hexadecanoate (n-C16:0) [cytosol] → ADP [cytosol] + H+ [cytosol] + Hexadecanoate (n-C16:0) [extracellular space] + Phosphate [cytosol]

666. Uptake of Hexadecanoate by the enterocytes (PALFATPtc), EC 6.2.1.3
   ATP [cytosol] + CoA [cytosol] + Hexadecanoate (n-C16:0) [extracellular space] → AMP [cytosol] + Palmitoyl-CoA (n-C16:0CoA) [cytosol] + Diphosphate [cytosol]

667. Fucgalgbside hs transport (FUCGALGBSIDEte_cho)
   Fucosyl galactosylgloboside [cytosol] ⇌ Fucosyl galactosylgloboside [extracellular space]

668. ATP-binding Cassette (ABC) TCDB:3.A.1.211.1 (r1523)
   ATP [cytosol] + H2O [cytosol] + Hexadecenoate (n-C16:1) [cytosol] → ADP [cytosol] + H+ [cytosol] + Hexadecenoate (n-C16:1) [extracellular space] + Phosphate [cytosol]

669. ATP-binding Cassette (ABC) TCDB:3.A.1.211.1 (r1529)
   ATP [cytosol] + H2O [cytosol] + Tetradecanoate (n-C14:0) [cytosol] → ADP [cytosol] + H+ [cytosol] + Phosphate [cytosol] + Tetradecanoate (n-C14:0) [extracellular space]

670. Uptake of uptake of Hexadecanoate by the enterocytes by the enterocytes (TTDCAFATPc)
   ATP [cytosol] + CoA [cytosol] + Tetradecanoate (n-C14:0) [extracellular space] → AMP [cytosol] + Diphosphate [cytosol] + Tetradecanoyl-CoA (n-C14:0CoA) [cytosol]

671. ATP-binding Cassette (ABC) TCDB:3.A.1.208.15 (r1530)
   ATP [cytosol] + Reduced glutathione [cytosol] + H2O [cytosol] → ADP [cytosol] + Reduced glutathione [extracellular space] + H+ [cytosol] + Phosphate [cytosol]

672. ATP-binding Cassette (ABC) TCDB:3.A.1.208.7 (r1536)
   ATP [cytosol] + H2O [cytosol] + Urate [cytosol] → ADP [cytosol] + H+ [cytosol] + Phosphate [cytosol] + Urate [extracellular space]

673. Galacglcgalgbside hs transport (GALACGLCGALGBSIDEte_cho)
   Gal-GlcNAc-Gal globoside [cytosol] ⇌ Gal-GlcNAc-Gal globoside [extracellular space]

674. Free diffusion (r1421)
   Formaldehyde [extracellular space] ⇌ Formaldehyde [cytosol]

675. Concentrative Nucleoside Transporter (CNT) TCDB:2.A.41.2.3 (r2447)
   Deoxyuridine [extracellular space] + Sodium [extracellular space] → Deoxyuridine [cytosol] + Sodium [cytosol]

676. Concentrative Nucleoside Transporter (CNT) TCDB:2.A.41.2.4 (r2449)
   Deoxyinosine [extracellular space] + Sodium [extracellular space] → Deoxyinosine [cytosol] + Sodium [cytosol]

677. Ribitol transport via passive diffusion (RBTt)
   Ribitol [cytosol] → Ribitol [extracellular space]

678. Fatty acid retinol efflux (RETFAt)
   Fatty acid retinol [cytosol] → Fatty acid retinol [extracellular space]

679. Fatty acid retinol efflux (9-cis) (RETFAt1)
   Fatty acid 9-cis-retinol [cytosol] → Fatty acid 9-cis-retinol [extracellular space]

680. Exit of sulfocysteine into extra-cellular space (SFCYSe)
   S-Sulfo-L-cysteine [cytosol] ⇌ S-Sulfo-L-cysteine [extracellular space]

681. Fatty acid retinol efflux (11-cis) (RETFAt2)
   Fatty acid 11-cis-retinol [cytosol] → Fatty acid 11-cis-retinol [extracellular space]

682. Retinoyl glucuronide efflux (RETNGLCt)
   Retinoyl glucuronide [cytosol] → Retinoyl glucuronide [extracellular space]

683. Sphingosylphosphorylcholine transport (diffusion) (SPC_CHOt)
   Sphingosylphosphorylcholine [cytosol] ⇌ Sphingosylphosphorylcholine [extracellular space]

684. Sph1p transport (SPH1Pte)
   Sphinganine 1 phosphate [cytosol] ⇌ Sphinganine 1 phosphate [extracellular space]

685. Retinoic acid transport (RETNt)
   Retinoate [cytosol] ⇌ Retinoate [extracellular space]

686. Retinol transport via faciliated diffusion (RETt)
   All-trans-Retinol [extracellular space] → All-trans-Retinol [cytosol]

687. Sphingosine-1-phosphate transport (SPHS1Pte)
   Sphingosine 1-phosphate [cytosol] ⇌ Sphingosine 1-phosphate [extracellular space]

688. Spermidine excretion  cytosol to extracellular (SPMDtex2)
   Spermidine [cytosol] ⇌ Spermidine [extracellular space]

689. Absorption for spermine across the basolateral side (SPRMti)
   Spermine [extracellular space] ⇌ Spermine [cytosol]

690. D-ribose transport via diffusion (RIBt)
   D-Ribose [extracellular space] ⇌ D-Ribose [cytosol]

691. Ribose transport in via proton symporter (RIBt2)
   H+ [extracellular space] + D-Ribose [extracellular space] → H+ [cytosol] + D-Ribose [cytosol]

692. Uptake of Rtotal2 by enterocytes (RTOTAL2FATPc)
   R total 2 position [extracellular space] + ATP [cytosol] + CoA [cytosol] → Rtotal2coa c [cytosol] + AMP [cytosol] + Diphosphate [cytosol]

693. RTOTAL2 transport (RTOTAL2t)
   R total 2 position [extracellular space] ⇌ R total 2 position [cytosol]

694. RTOTAL3 transport (RTOTAL3t)
   R total 3 position [extracellular space] ⇌ R total 3 position [cytosol]

695. Triacylglycerol transport (TAGt_cho)
   Triglyceride [extracellular space] ⇌ Triglyceride [cytosol]

696. Xenobiotic transport (TAXOLte)
   Paclitaxel [extracellular space] ⇌ Paclitaxel [cytosol]

697. S2l2fn2m2masn transport, Golgi to extracellular (S2L2FN2M2MASNt)
   PA6 [golgi apparatus] → PA6 [extracellular space]

698. Thiocyanate transport via diffusion (cytosol to extracellular) (TCYNTt)
   Thiocyanate [cytosol] → Thiocyanate [extracellular space]

699. Sarcosine transport (extracellular to cytosol) (SARCStex)
   Sarcosine [extracellular space] → Sarcosine [cytosol]

700. Fatty acid transport via diffusion (TETHEX3t)
   Tetracosahexaenoic acid, n-3 [extracellular space] ⇌ Tetracosahexaenoic acid, n-3 [cytosol]

701. Fatty acid transport via diffusion (TETPENT3t)
   Tetracosapentaenoic acid, n-3 [extracellular space] ⇌ Tetracosapentaenoic acid, n-3 [cytosol]

702. D sorbitol transport via passive diffusion (SBT_Dt)
   D-Sorbitol [extracellular space] ⇌ D-Sorbitol [cytosol]

703. Fatty acid transport via diffusion (TETPENT6t)
   Tetracosapentaenoic acid, n-6 [extracellular space] ⇌ Tetracosapentaenoic acid, n-6 [cytosol]

704. Fatty acid transport via diffusion (TETTET6t)
   Tetracosatetraenoic acid n-6 [extracellular space] ⇌ Tetracosatetraenoic acid n-6 [cytosol]

705. Cholesterol ester transporter (XOLEST2te_cho)
   Cholesterol ester [extracellular space] ⇌ Cholesterol ester [cytosol]

706. Cholesterol ester transporter (XOLESTte_cho)
   Cholesterol ester [extracellular space] ⇌ Cholesterol ester [cytosol]

707. 24 trihydroxy cholesterol transport (XOLTRI24te)
   7-alpha,24(S)-Dihydroxycholesterol [cytosol] ⇌ 7-alpha,24(S)-Dihydroxycholesterol [extracellular space]

708. Fatty acid transport via diffusion (TMNDNCt)
   Timnodonic acid C20:5, n-3 [extracellular space] ⇌ Timnodonic acid C20:5, n-3 [cytosol]

709. 25 trihydroxy cholesterol transport (XOLTRI25te)
   7-alpha,25-Dihydroxycholesterol [cytosol] ⇌ 7-alpha,25-Dihydroxycholesterol [extracellular space]

710. Xenobiotic transport (TOLBUTAMIDEte)
   Tolbutamide c [extracellular space] ⇌ Tolbutamide c [cytosol]

711. Triiodothyronine sulfate transport (diffusion) (TRIODTHYSUFt)
   Triiodothyronine sulfate [cytosol] → Triiodothyronine sulfate [extracellular space]

712. 27 trihydroxy cholesterol transport (XOLTRI27te)
   7-alpha,27-Dihydroxycholesterol [cytosol] ⇌ 7-alpha,27-Dihydroxycholesterol [extracellular space]

713. Sulfonated testosterone transport (TSTSTERONESte)
   Tststerones c [cytosol] ⇌ Tststerones c [extracellular space]

714. Testosterone transport (TSTSTERONEt)
   Tststerone c [extracellular space] ⇌ Tststerone c [cytosol]

715. Thromboxane A2 transport (TXA2te)
   Thromboxane A2 [extracellular space] ⇌ Thromboxane A2 [cytosol]

716. Xylitol transport via passive diffusion (XYLTt)
   Xylitol [extracellular space] ⇌ Xylitol [cytosol]

717. Gamma-Tocopherol (Vit. E) transport (YVITEt)
   Gamma-Tocopherol [extracellular space] → Gamma-Tocopherol [cytosol]

718. Tyramine O-sulfate transport (diffusion) (TYMSFt)
   Tyramine O-sulfate [cytosol] → Tyramine O-sulfate [extracellular space]

719. Phosphate mitochondrial transport via proton symport (PIt2m_2)
   2 H+ [cytosol] + Phosphate [cytosol] → 2 H+ [mitochondria] + Phosphate [mitochondria]

720. Oxidized glutathione irreversible uniport (GTHOXti)
   Oxidized glutathione [extracellular space] ⇌ Oxidized glutathione [cytosol]

721. Urate export from cytosol (URATEt)
   Urate [cytosol] → Urate [extracellular space]

722. Fatty acid transport via diffusion (VACCt)
   Vaccenic acid [extracellular space] ⇌ Vaccenic acid [cytosol]

723. Vitamin D3 release (VITD3t)
   Calciol; (+)-Vitamin D3 [cytosol] ⇌ Calciol; (+)-Vitamin D3 [extracellular space]

724. Xenobiotic transport (WHDDCAte)
   Omega hydroxy dodecanoate (n-C12:0) [extracellular space] ⇌ Omega hydroxy dodecanoate (n-C12:0) [cytosol]

725. Xenobiotic transport (WHHDCAte)
   Omega hydroxy hexadecanoate (n-C16:0) [extracellular space] ⇌ Omega hydroxy hexadecanoate (n-C16:0) [cytosol]

726. Xenobiotic transport (WHTTDCAte)
   Omega hydroxy tetradecanoate (n-C14:0) [extracellular space] ⇌ Omega hydroxy tetradecanoate (n-C14:0) [cytosol]

727. L carnitine reversible transport (CRNt)
   L-Carnitine [extracellular space] ⇌ L-Carnitine [cytosol]
   Genes: LOC100755796

728. L-carnitine outward transport (H+ antiport) (CRNtHa)
   L-Carnitine [cytosol] + H+ [extracellular space] → L-Carnitine [extracellular space] + H+ [cytosol]
   Genes: LOC100762019 or LOC100755213

729. NRPPHRt4 LPAREN 2 RPAREN r (NRPPHRt4_2_r)
   2 Sodium [extracellular space] + Norepinephrine [extracellular space] ⇌ 2 Sodium [cytosol] + Norepinephrine [cytosol]
   Genes: Slc6a2

730. D-proline reversible transport via proton symport (PRODt2r)
   H+ [extracellular space] + D-Proline [extracellular space] ⇌ H+ [cytosol] + D-Proline [cytosol]
   Genes: LOC100765800 or LOC100766093

731. D-proline transport, extracellular (PRO_Dtde)
   D-Proline [cytosol] ⇌ D-Proline [extracellular space]

732. 5-formyltetrahydrofolate transport via anion exchange (5FTHFt2)
   5-Formyltetrahydrofolate [extracellular space] + Hydroxide ion [cytosol] ⇌ 5-Formyltetrahydrofolate [cytosol] + Hydroxide ion [extracellular space]
   Genes: Slc19a1

733. Thiamine monophosphate transport in via anion antiport (THMMPt4)
   Hydroxide ion [cytosol] + Thiamin monophosphate [extracellular space] ⇌ Hydroxide ion [extracellular space] + Thiamin monophosphate [cytosol]
   Genes: Slc19a2 or LOC100757463

734. Thiamine triphosphate transport in via anion antiport (THMTPt)
   3 Hydroxide ion [extracellular space] + Thiamin triphosphate [cytosol] → 3 Hydroxide ion [cytosol] + Thiamin triphosphate [extracellular space]
   Genes: Slc19a2 or LOC100757463

735. 5-methyltetrahydrofolate transport via anion exchange (5MTHFt2)
   5-Methyltetrahydrofolate [extracellular space] + Hydroxide ion [cytosol] ⇌ 5-Methyltetrahydrofolate [cytosol] + Hydroxide ion [extracellular space]
   Genes: Slc19a1

736. Folate transport via anion exchange (FOLt2)
   Folate [extracellular space] + Hydroxide ion [cytosol] ⇌ Folate [cytosol] + Hydroxide ion [extracellular space]
   Genes: Slc19a1

737. Tetrahydrofolate transport via anion exchange (THFt2)
   Hydroxide ion [cytosol] + 5,6,7,8-Tetrahydrofolate [extracellular space] ⇌ Hydroxide ion [extracellular space] + 5,6,7,8-Tetrahydrofolate [cytosol]
   Genes: Slc19a1

738. Serotonin uniport (SRTNtu)
   Serotonin [extracellular space] ⇌ Serotonin [cytosol]
   Genes: Slc22a2

739. Thiamine transport in via proton  antiport (THMt3)
   H+ [cytosol] + Thiamin [extracellular space] ⇌ H+ [extracellular space] + Thiamin [cytosol]
   Genes: Slc19a2 or LOC100757463

740. Thiamine exit from the neterocytes (THMATPe)
   ATP [cytosol] + H2O [cytosol] + Thiamin [cytosol] → ADP [cytosol] + H+ [cytosol] + Phosphate [cytosol] + Thiamin [extracellular space]

741. CREATt4 LPAREN 2 RPAREN r (CREATt4_2_r)
   Creatine cytosol [extracellular space] + 2 Sodium [extracellular space] ⇌ Creatine cytosol [cytosol] + 2 Sodium [cytosol]
   Genes: Slc6a8

742. Neurotransmitter:Sodium Symporter (NSS) TCDB:2.A.22.3.4 (r0942)
   Creatine cytosol [cytosol] ⇌ Creatine cytosol [extracellular space]

743. Sulfate transport via sodium symport (SO4t4_3)
   3 Sodium [extracellular space] + Sulfate [extracellular space] ⇌ 3 Sodium [cytosol] + Sulfate [cytosol]
   Genes: Slc13a1

744. Active transport (r1162)
   ATP [cytosol] + H2O [cytosol] + Sulfate [cytosol] → ADP [cytosol] + H+ [cytosol] + Phosphate [cytosol] + Sulfate [extracellular space]

745. ATP-binding Cassette (ABC) TCDB:3.A.1.211.1 (r1528)
   ATP [cytosol] + Dodecanoate (n-C12:0) [cytosol] + H2O [cytosol] → ADP [cytosol] + Dodecanoate (n-C12:0) [extracellular space] + H+ [cytosol] + Phosphate [cytosol]

746. Proposed Fatty Acid Transporter (FAT) TCDB:4.C.1.1.5 (r2444)
   Dodecanoate (n-C12:0) [extracellular space] → Dodecanoate (n-C12:0) [cytosol]

747. Alpha-Tocopherol (Vit. E) transport (AVITE1t)
   Alpha-Tocopherol [extracellular space] → Alpha-Tocopherol [cytosol]

748. Efflux of alpha-Tocopherol into the lyphatics in chylomicrons (VITEtl)
   ATP [cytosol] + Alpha-Tocopherol [cytosol] + H2O [cytosol] → ADP [cytosol] + Alpha-Tocopherol [extracellular space] + H+ [cytosol] + Phosphate [cytosol]

749. Fatty acid transport via diffusion (DLNLCGt)
   Dihomo-gamma-linolenic acid (n-6) [extracellular space] ⇌ Dihomo-gamma-linolenic acid (n-6) [cytosol]

750. ATP-binding Cassette (ABC) TCDB:3.A.1.211.1 (r1525)
   ATP [cytosol] + Dihomo-gamma-linolenic acid (n-6) [cytosol] + H2O [cytosol] → ADP [cytosol] + Dihomo-gamma-linolenic acid (n-6) [extracellular space] + H+ [cytosol] + Phosphate [cytosol]

751. Fatty acid transport via diffusion (ELAIDt)
   Elaidic acid [extracellular space] ⇌ Elaidic acid [cytosol]

752. ATP-binding Cassette (ABC) TCDB:3.A.1.211.1 (r1519)
   ATP [cytosol] + Elaidic acid [cytosol] + H2O [cytosol] → ADP [cytosol] + Elaidic acid [extracellular space] + H+ [cytosol] + Phosphate [cytosol]

753. Fatty acid transport via diffusion (LGNCt)
   Lignoceric acid [extracellular space] ⇌ Lignoceric acid [cytosol]

754. ATP-binding Cassette (ABC) TCDB:3.A.1.211.1 (r1522)
   ATP [cytosol] + H2O [cytosol] + Lignoceric acid [cytosol] → ADP [cytosol] + H+ [cytosol] + Lignoceric acid [extracellular space] + Phosphate [cytosol]

755. Uptake of linoleic acid by the enterocytes (LINOFATPtc)
   ATP [cytosol] + CoA [cytosol] + Linoleic acid (all cis C18:2) n-6 [extracellular space] → AMP [cytosol] + Linoleic coenzyme A [cytosol] + Diphosphate [cytosol]

756. Linoleic acid (n-C18:2) transport in via diffusion (LNLCt)
   Linoleic acid (all cis C18:2) n-6 [extracellular space] ⇌ Linoleic acid (all cis C18:2) n-6 [cytosol]

757. ATP-binding Cassette (ABC) TCDB:3.A.1.211.1 (r1518)
   ATP [cytosol] + H2O [cytosol] + Linoleic acid (all cis C18:2) n-6 [cytosol] → ADP [cytosol] + H+ [cytosol] + Linoleic acid (all cis C18:2) n-6 [extracellular space] + Phosphate [cytosol]

758. Fatty acid transport via diffusion (LNLNCAt)
   Alpha-Linolenic acid, C18:3, n-3 [extracellular space] ⇌ Alpha-Linolenic acid, C18:3, n-3 [cytosol]

759. ATP-binding Cassette (ABC) TCDB:3.A.1.211.1 (r1521)
   ATP [cytosol] + H2O [cytosol] + Alpha-Linolenic acid, C18:3, n-3 [cytosol] → ADP [cytosol] + H+ [cytosol] + Alpha-Linolenic acid, C18:3, n-3 [extracellular space] + Phosphate [cytosol]

760. Fatty acid transport via diffusion (LNLNCGt)
   Gamma-linolenic acid [extracellular space] ⇌ Gamma-linolenic acid [cytosol]

761. ATP-binding Cassette (ABC) TCDB:3.A.1.211.1 (r1520)
   ATP [cytosol] + H2O [cytosol] + Gamma-linolenic acid [cytosol] → ADP [cytosol] + H+ [cytosol] + Gamma-linolenic acid [extracellular space] + Phosphate [cytosol]

762. Phylloquinone transport (PHYQt)
   ATP [cytosol] + H2O [cytosol] + Phylloquinone [extracellular space] → ADP [cytosol] + H+ [cytosol] + Phylloquinone [cytosol] + Phosphate [cytosol]

763. Transport of vit K into lymph (VITKtl)
   Phylloquinone [cytosol] → Phylloquinone [extracellular space]

764. Octadecenoate  n C181  transport in via uniport (OCDCEAt)
   Octadecenoate (n-C18:1) [extracellular space] ⇌ Octadecenoate (n-C18:1) [cytosol]

765. ATP-binding Cassette (ABC) TCDB:3.A.1.211.1 (r1516)
   ATP [cytosol] + H2O [cytosol] + Octadecenoate (n-C18:1) [cytosol] → ADP [cytosol] + H+ [cytosol] + Octadecenoate (n-C18:1) [extracellular space] + Phosphate [cytosol]

766. Uptake of octadecenoate by the enterocytes (OLEICFATPtc)
   ATP [cytosol] + CoA [cytosol] + Octadecenoate (n-C18:1) [extracellular space] → AMP [cytosol] + Octadecenoyl-CoA (n-C18:1CoA) [cytosol] + Diphosphate [cytosol]

767. Postulated transport reaction (r1106)
   Riboflavin [extracellular space] ⇌ Riboflavin [cytosol]

768. Riboflavin transport out (ATP dependent) (RIBFLVt3o)
   ATP [cytosol] + H2O [cytosol] + Riboflavin [cytosol] → ADP [cytosol] + H+ [cytosol] + Phosphate [cytosol] + Riboflavin [extracellular space]

769. Riboflavin transport (ATP dependent) (RIBFLVt3)
   ATP [cytosol] + H2O [cytosol] + Riboflavin [extracellular space] → ADP [cytosol] + H+ [cytosol] + Phosphate [cytosol] + Riboflavin [cytosol]

770. ATP-binding Cassette (ABC) TCDB:3.A.1.211.1 (r1517)
   ATP [cytosol] + H2O [cytosol] + Stearidonic acid C18:4, n-3 [cytosol] → ADP [cytosol] + H+ [cytosol] + Phosphate [cytosol] + Stearidonic acid C18:4, n-3 [extracellular space]

771. Fatty acid transport via diffusion (STRDNCt)
   Stearidonic acid C18:4, n-3 [extracellular space] ⇌ Stearidonic acid C18:4, n-3 [cytosol]

772. Zinc (Zn2+)-Iron (Fe2+) Permease (ZIP), TCDB:2.A.55.2.3 (r2073)
   Zinc [extracellular space] + H+ [extracellular space] → Zinc [cytosol] + H+ [cytosol]

773. Cation Diffusion Facilitator (CDF) TCDB:2.A.4.2.3 (r2465)
   Zinc [cytosol] → Zinc [extracellular space]